Relations of Homo sapiens TMEM145 in Comparative Toxicogenomics Database, through Pathway Commons

TMEM145 is affected by Aflatoxin B2 alpha [PMID 30157460]; N(alpha)-methyl-L-tryptophan [PMID 31054353]; Resveratrol [PMID 23557933]; acrylamide [PMID 32763439]; benzo[a]pyrene [PMID 27901495]; butanal [PMID 26079696]; cisplatin [PMID 27392435]; rifampicin [PMID 24552687]; tris(2-butoxyethyl) phosphate [PMID 29024780]; valproic acid [PMID 25979313, 29154799].